OptFlux repository model iFap484: D-Galactose
Organism: Faecalibacterium prausnitzii
4 reactions and 7 genes.

1. D-galactose transport via ABC system (periplasm) (GALabcpp), EC 3.6.3.17
   ATP_C10H16N5O13P3 [cytosol] + H2O_H2O [cytosol] + D-Galactose_C6H12O6 [extraorganism] -> ADP_C10H15N5O10P2 [cytosol] + H+ [cytosol] + Phosphate_H3O4P [cytosol] + D-Galactose_C6H12O6 [cytosol]
   Genes: FAEPRAA2165_01139 and FAEPRAA2165_01137 and FAEPRAA2165_01138 and FAEPRAA2165_01139

2. galactokinase (GALKr), EC 2.7.1.6
   ATP_C10H16N5O13P3 + D-Galactose_C6H12O6 <-> ADP_C10H15N5O10P2 + H+ + alpha-D-Galactose 1-phosphate_C6H13O9P  (cytosol)
   Genes: FAEPRAA2165_00770 and FAEPRAA2165_02043

3. UDPglucose--hexose-1-phosphate uridylyltransferase (UGLT), EC 2.7.7.12
   UDPglucose_C15H24N2O17P2 + alpha-D-Galactose 1-phosphate_C6H13O9P <-> D-Glucose 1-phosphate_C6H13O9P + UDPgalactose_C15H24N2O17P2  (cytosol)
   Genes: FAEPRAA2165_00771

4. UDPglucose 4-epimerase (UDPG4E), EC 5.1.3.2
   UDPglucose_C15H24N2O17P2 <-> UDPgalactose_C15H24N2O17P2  (cytosol)
   Genes: FAEPRAA2165_00216